# Malate:quinone oxidoreductase (mqo, b2210, UniProt P33940); also called MQO, Malate dehydrogenase [quinone]

Organism: Escherichia coli K-12 MG1655
EC: 1.1.5.4
General function: Involved in malate dehydrogenase (quinone) activity
Specific function: (S)-malate + a quinone = oxaloacetate + reduced quinone

## Reactions
L-Malic acid + Quinone => Oxalacetic acid + Hydroquinone
L-Malic acid + a quinone => Oxalacetic acid + a quinol
L-Malic acid + Menaquinone 8 => Menaquinol 8 + Oxalacetic acid
L-Malic acid + a quinone => Oxalacetic acid + reduced quinone

## Metabolites
FAD; FADH2; Hydrogen peroxide; Hydroquinone; L-Malic acid; Menaquinol 8; Oxalacetic acid; Oxygen; Quinone; Ubiquinol-8; Ubiquinone-8

## Gene Ontology
Function: catalytic activity; malate dehydrogenase (quinone) activity; malate dehydrogenase activity; oxidoreductase activity; oxidoreductase activity, acting on CH-OH group of donors
Process: acetyl-CoA catabolic process; acetyl-CoA metabolic process; cellular metabolic process; coenzyme metabolic process; cofactor metabolic process; metabolic process; oxidation reduction; tricarboxylic acid cycle

## References
PMID 9278503, PMID 16738553, PMID 9097040, PMID 10809701